Pathway figure: Fatty acid Biosynthesis (Source KEGG pathway database)
Paper: Disruption of cell wall fatty acid biosynthesis in Mycobacterium tuberculosis using a graph theoretic approach. Veeky Baths, et al. Theor Biol Med Model. 2011;8:5-5. PMC3087688, F1

Caption: Fatty acid Biosynthesis (Source KEGG pathway database). Fatty Acid Synthesis Pathway in Mycobacterium tuberculosis H37rv. The pathway was downloaded from the KEGG Database. Starting from Acetyl-CoA at the bottom left of the figure, the metabolites are numbered left to right and then bottom to top.
